Organism: Homo sapiens

Regulation collected from pathway and interaction resources:
- Signalling regulators without a cited paper, each acts on [this gene product]: [this gene product] [Baccin2019, CellChatDB]
- FOXA3 (Hepatocyte nuclear factor 3-gamma) represses transcription of [this gene product] [Pavlidis2021; PMID 25225406]
- Binding partners, no direction known: ARVCF [HPRD, Lit-BM-17; PMID 11058098]; SGTA [HuRI, IntAct; PMID 25416956, 32296183]

Intercellular roles and location: adhesion, cell adhesion, cell surface, cell surface ligand, intracellular, plasma membrane, plasma membrane transmembrane, receptor, transmembrane, transmembrane predicted

Target: CDH15
Identifier: P55291
Protein name: Cadherin-15